Catecholamine Biosynthesis
Source: PathBank, through Pathway Commons. Organism: Homo sapiens.
These relations were computed from reaction records, so a cited paper may support only one of the underlying steps.

Network:
- DBH catalyses a step that precedes the step catalysed by PNMT [PMID 567644, 11900856, 13863458, 14416204].
- DDC catalyses a step that precedes the step catalysed by DBH [PMID 567644, 4091266, 14416204].
- TH catalyses a step that precedes the step catalysed by DDC [PMID 1540578, 2575455, 2590185, 4091266, 6127111, 8101641 and 2 more].
- Each of dioxygen, dopamine, L-ascorbic acid is consumed under control of DBH.
- Each of S-adenosyl-L-methionine, (R)-noradrenaline is consumed under control of PNMT.
- L-dopa is consumed under control of DDC.
- Each of L-tyrosine, L-erythro-5,6,7,8-tetrahydrobiopterin is consumed under control of TH.
- Each of dioxygen, dopamine, L-ascorbic acid is used to produce (R)-noradrenaline, dehydroascorbic acid, water.
- S-adenosyl-L-methionine is used to produce S-adenosyl-L-homocysteine [PMID 1528988, 1594447, 1847521, 1965190, 2001229, 2403362 and 29 more]; (R)-adrenaline.
- L-dopa is used to produce dopamine.
- L-tyrosine is used to produce L-dopa [PMID 5294951, 9920892, 10727395]; 7,8-dihydrobiopterin.
- (R)-noradrenaline is used to produce (R)-adrenaline, S-adenosyl-L-homocysteine.
- L-erythro-5,6,7,8-tetrahydrobiopterin is used to produce 7,8-dihydrobiopterin, L-dopa.
- DBH controls production of (R)-noradrenaline, dehydroascorbic acid, water.
- DDC controls production of dopamine.
- PNMT controls production of (R)-adrenaline, S-adenosyl-L-homocysteine.
- TH controls production of 7,8-dihydrobiopterin, L-dopa.
- dioxygen reacts with L-ascorbic acid, dopamine.
- S-adenosyl-L-methionine reacts with (R)-noradrenaline.
- L-tyrosine reacts with L-erythro-5,6,7,8-tetrahydrobiopterin.
- dopamine reacts with L-ascorbic acid.

Genes (4): DBH, DDC, PNMT, TH
Small molecules (13): (R)-adrenaline; (R)-noradrenaline; 7,8-dihydrobiopterin; L-ascorbic acid; L-dopa; L-erythro-5,6,7,8-tetrahydrobiopterin; L-tyrosine; S-adenosyl-L-homocysteine; S-adenosyl-L-methionine; dehydroascorbic acid; dioxygen; dopamine; water